Pathway: lipoprotein biosynthesis (signal peptide cleavage)
Organism: Malacoplasma penetrans (strain HF-2) (Mycoplasma penetrans)

Class: Protein modification

Member: Lipoprotein signal peptidase, gene lspA (MYPE1320), UniProt Q8EWS0, EC 3.4.23.36
  Release of signal peptides from bacterial membrane prolipoproteins. Hydrolyzes -Xaa-Yaa-Zaa-|-(S,diacylglyceryl)Cys-, in which Xaa is hydrophobic (preferably Leu), and Yaa (Ala or Ser) and Zaa (Gly or Ala) have small, neutral side chains.
  Location: Cell membrane; Multi-pass membrane protein
  Evidence for the pathway: by sequence model
